Organism: Homo sapiens
Source: PhosphoSitePlus regulatory sites

Modified sites with a known effect (1):
- S84 phosphorylation: PNQWRYSsPWTKPQP | function: molecular association, regulation | process: carcinogenesis, induced; cell growth, induced; transcription, induced | protein binding: TEAD4 (induced) | PMID 33069758

Protein: VGLL1 (vestigial like family member 1)
Protein type: Transcription, coactivator/corepressor
UniProt: Q99990
